vitamin K degradation

11 reactions in ModelSEED biochemistry, ordered through shared intermediates.

1. unnamed reaction (rxn44238): O2 + Reduced flavin + MK-4 <=> H2O + H+ + Flavin + omega-hydroxymenaquinone-4
2. unnamed reaction (rxn44218): O2 + Reduced flavin + omega-hydroxymenaquinone-4 <=> 2 H2O + H+ + Flavin + omega-oxomenaquinone-4
3. unnamed reaction (rxn42447): O2 + Reduced flavin + omega-oxomenaquinone-4 <=> H2O + 2 H+ + Flavin + omega-carboxymenaquinone-4
4. unnamed reaction (rxn45788): omega-carboxymenaquinone-4 => D-glucuronosyl-(4E)-4-methyl-6-(3-methyl-1,4-dioxonaphthalen-2-yl)hex-4-enoate
5. unnamed reaction (rxn44485): D-glucuronosyl-(4E)-4-methyl-6-(3-methyl-1,4-dioxonaphthalen-2-yl)hex-4-enoate => 2-methyl-4-(3-methyl-1,4-dioxonaphthalen-2-yl)butanoate
6. unnamed reaction (rxn47802): UDPglucuronate + 2-methyl-4-(3-methyl-1,4-dioxonaphthalen-2-yl)butanoate <=> UDP + D-glucuronosyl-2-methyl-4-(3-methyl-1,4-dioxonaphthalen-2-yl)butanoate. dG'0 3.6 +/- 0.7 kcal/mol (eQuilibrator)
7. unnamed reaction (rxn47018): O2 + Vitamin K1 + Reduced flavin <=> H2O + H+ + Flavin + omega-Hydroxyphylloquinone
8. unnamed reaction (rxn44300): O2 + Reduced flavin + omega-Hydroxyphylloquinone <=> 2 H2O + H+ + Flavin + omega-oxophylloquinone
9. unnamed reaction (rxn47061): O2 + Reduced flavin + omega-oxophylloquinone <=> H2O + 2 H+ + Flavin + omega-carboxyphylloquinone
10. unnamed reaction (rxn43354): omega-carboxyphylloquinone => D-glucuronosyl-(4E)-4-methyl-6-(3-methyl-1,4-dioxonaphthalen-2-yl)hex-4-enoate
11. unnamed reaction (rxn46102): UDPglucuronate + D-glucuronosyl-(4E)-4-methyl-6-(3-methyl-1,4-dioxonaphthalen-2-yl)hex-4-enoate <=> UDP + CPD-21318. dG'0 3.6 +/- 0.7 kcal/mol (eQuilibrator)

Classes: Degradation/Utilization/Assimilation-Other; Degradation/Utilization/Assimilation